EC 6.3.2.4: D-Alanine-D-alanine ligase (BRENDA) (part 4 of 5)
Reaction: ATP + 2 D-alanine = ADP + phosphate + D-alanyl-D-alanine

Expression:
- presence of transcriptional coupling between ddlB gene associated with peptidoglycan biosynthesis and the fts genes required to control cell division; Azospirillum brasilense [Jofre 2009]
- up-regulated (transcription factor DdlR is an activator of the ddlR-ddl operon, overview. Purified Ddl belongs to the belong to the MocR/GabR family, and is a pyridoxal 5'-phosphate binding transcriptional regulator that has dipeptide binding ability for D-alanyl-D-alanine, the enzymatic product of Ddl, and glycylglycine. DdlR is capable of forming a dipeptide-pyridoxal 5'-phosphate external aldimine, but it lacks aminotransferase activity); Brevibacillus brevis [Takenaka 2015]

Source tissue:
- sporulating cell (the activity decays at the end of the vegetative growth and increases again later in the sporulating process); Lysinibacillus sphaericus [Linnett 1974]
- vegetative (the activity decays at the end of the vegetative growth and increases again later in the sporulating process); Lysinibacillus sphaericus [Linnett 1974]

Variants:
- 9 clinical isolates that show high resistance to vancomycin have mutations in the Ddl gene, lack of growth of these mutants in the absence of vancomycin is most probably due to a complete loss of Ddl activity; Enterococcus faecium [Gholizadeh 2001]
- homology structure modeling analyses of wild-type enzyme and mutants S293D and S293E; Thermus thermophilus [Miki 2017]
- insertion in the middle of the ddl gene is responsible for inactivation of D-alanine-D-alanine ligase in strain BM4416; Enterococcus faecium [Perichon 2000]
- mutant enzymes at K144, K215, and E270 in the ATP binding site, at E15, S150, H63, and R255 in the first D-Ala subsite, and at Y216, S281, L282, and D257 in the second D-Ala subsite. Mutant enzymes E270Q, K215A, R255A, and D257N retain very low or no detectable activity. Mutants enzyme Y216F shows substantial retention of activity; Escherichia coli [Shi 1995]
- E15Q (mutant enzyme with negligible depsipeptide synthetase activity. The mutant uniquely activates D-Lac as the electrophilic rather than the nucleophilic partner for condensation with D-Ala to make a regioisomeric D-Lac-D-Ala, an amide rather than an ester product); Escherichia coli [Park 1996]
- F261Y (mutation of the Omega loop, inactive mutant); Leuconostoc mesenteroides [Neuhaus 2011]
- I16V (site-directed mutagenesis of an active site mutant, mutant kinetics compared to the wild-type structure); Helicobacter pylori [Wu 2008b]
- L241F (site-directed mutagenesis of an active site mutant, mutant kinetics compared to the wild-type structure); Helicobacter pylori [Wu 2008b]
- L241Y (site-directed mutagenesis of an active site mutant, mutant kinetics compared to the wild-type structure); Helicobacter pylori [Wu 2008b]
- L282R (11fold decrease in kcat for D-alanine, 18fold increase in Km for D-alanine, 23fold decrease in Km for D-serine, 9fold drop in kcat for D-serine); Escherichia coli [Healy 1998]
- L308T (site-directed mutagenesis of an active site mutant, mutant kinetics compared to the wild-type structure); Helicobacter pylori [Wu 2008b]
- S137A/Y207F (higher D-alanyl-D-lactate and lower D-alanyl-D-alanine synthase activity than mutant Y207F. Broad substrate specificity toward D-amino acids, accepts D-lactate and D,L-isoleucine as substrate); Thermotoga maritima [Nakagawa 2011]
- S137F/Y207F (about 20% of wild-type activity. Accepts D-lactate as substrate); Thermotoga maritima [Nakagawa 2011]
- S137G/Y207F (about 200% of wild-type activity. Accepts D-lactate as substrate); Thermotoga maritima [Nakagawa 2011]
- S137T/Y207F (about 40% of wild-type activity. Does not accept D-lactate as substrate); Thermotoga maritima [Nakagawa 2011]
- S150A (mutant has gained depsipeptide (D-Ala-D-Lac, D-Ala-D-hydroxybutyrate) ligase activity with dipeptide/depsipeptide partition ratios that mimic the pH behavior of VanA (D-alanine(R)-lactate ligase)); Escherichia coli [Park 1996]
- S293A (site-directed mutagenesis, the mutant shows altered substrate specificity compared to wild-type enzyme with production of D-AlaNH2 from D-Ala and NH3 in contrast to the wild-type enzyme); Thermus thermophilus [Miki 2017]
- S293C (site-directed mutagenesis, the mutant shows altered substrate specificity compared to wild-type enzyme with production of D-AlaNH2 from D-Ala and NH3 in contrast to the wild-type enzyme); Thermus thermophilus [Miki 2017]
- S293D (site-directed mutagenesis, the mutant shows altered substrate specificity compared to wild-type enzyme with high production of D-AlaNH2 from D-Ala and NH3 in contrast to the wild-type enzyme); Thermus thermophilus [Miki 2017]
- S293E (site-directed mutagenesis, the mutant shows altered substrate specificity compared to wild-type enzyme with high production of D-AlaNH2 from D-Ala and NH3 in contrast to the wild-type enzyme); Thermus thermophilus [Miki 2017]
- S293F (site-directed mutagenesis, the mutant shows altered substrate specificity compared to wild-type enzyme with production of D-AlaNH2 from D-Ala and NH3 in contrast to the wild-type enzyme); Thermus thermophilus [Miki 2017]
- S293G (site-directed mutagenesis, the mutant shows altered substrate specificity compared to wild-type enzyme with production of D-AlaNH2 from D-Ala and NH3 in contrast to the wild-type enzyme); Thermus thermophilus [Miki 2017]
- S293H (site-directed mutagenesis, the mutant shows altered substrate specificity compared to wild-type enzyme with production of D-AlaNH2 from D-Ala and NH3 in contrast to the wild-type enzyme); Thermus thermophilus [Miki 2017]
- S293I (site-directed mutagenesis, the mutant shows altered substrate specificity compared to wild-type enzyme with high production of D-AlaNH2 from D-Ala and NH3 in contrast to the wild-type enzyme); Thermus thermophilus [Miki 2017]
- S293K (site-directed mutagenesis, the mutant shows altered substrate specificity compared to wild-type enzyme with production of D-AlaNH2 from D-Ala and NH3 in contrast to the wild-type enzyme); Thermus thermophilus [Miki 2017]
- S293L (site-directed mutagenesis, the mutant shows altered substrate specificity compared to wild-type enzyme with production of D-AlaNH2 from D-Ala and NH3 in contrast to the wild-type enzyme); Thermus thermophilus [Miki 2017]
- S293M (site-directed mutagenesis, the mutant shows altered substrate specificity compared to wild-type enzyme with high production of D-AlaNH2 from D-Ala and NH3 in contrast to the wild-type enzyme); Thermus thermophilus [Miki 2017]
- S293N (site-directed mutagenesis, the mutant shows altered substrate specificity compared to wild-type enzyme with production of D-AlaNH2 from D-Ala and NH3 in contrast to the wild-type enzyme); Thermus thermophilus [Miki 2017]
- S293P (site-directed mutagenesis, the mutant shows altered substrate specificity compared to wild-type enzyme, it catalyzes the synthesis of both D-AlaNH2 and D-Ala-dDAla); Thermus thermophilus [Miki 2017]
- S293Q (site-directed mutagenesis, the mutant shows altered substrate specificity compared to wild-type enzyme with production of D-AlaNH2 from D-Ala and NH3 in contrast to the wild-type enzyme); Thermus thermophilus [Miki 2017]
- S293R (site-directed mutagenesis, the mutant shows altered substrate specificity compared to wild-type enzyme, it catalyzes the synthesis of both D-AlaNH2 and D-Ala-D-Ala); Thermus thermophilus [Miki 2017]
- S293S (site-directed mutagenesis, the mutant shows altered substrate specificity compared to wild-type enzyme with production of D-AlaNH2 from D-Ala and NH3 in contrast to the wild-type enzyme); Thermus thermophilus [Miki 2017]
- S293T (site-directed mutagenesis, the mutant shows altered substrate specificity compared to wild-type enzyme with production of D-AlaNH2 from D-Ala and NH3 in contrast to the wild-type enzyme); Thermus thermophilus [Miki 2017]
- S293V (site-directed mutagenesis, the mutant shows altered substrate specificity compared to wild-type enzyme with high production of D-AlaNH2 from D-Ala and NH3 in contrast to the wild-type enzyme); Thermus thermophilus [Miki 2017]
- S293W (site-directed mutagenesis, the mutant shows altered substrate specificity compared to wild-type enzyme with production of D-AlaNH2 from D-Ala and NH3 in contrast to the wild-type enzyme); Thermus thermophilus [Miki 2017]
- S293Y (site-directed mutagenesis, the mutant shows altered substrate specificity compared to wild-type enzyme with production of D-AlaNH2 from D-Ala and NH3 in contrast to the wild-type enzyme); Thermus thermophilus [Miki 2017]
- Y201F (increase in activity compared to wild-type, mutant is not able to synthesize D-alanyl-D-lactate); Thermotoga maritima [Nakagawa 2011]
- Y207F (mutant is able to synthesize D-alanyl-D-lactate); Thermotoga maritima [Nakagawa 2011]
- Y216F (mutant has gained depsipeptide (D-Ala-D-Lac, D-Ala-D-hydroxybutyrate) ligase activity with dipeptide/depsipeptide partition ratios that mimic the pH behavior of VanA (D-alanine(R)-lactate ligase)); Escherichia coli [Park 1996]
- Y311S (site-directed mutagenesis of an active site mutant, mutant kinetics compared to the wild-type structure); Helicobacter pylori [Wu 2008b]

Subunits:
- 3_10-helix, including residues from Gly306 to Leu312, near the D-Ala binding region in the C-terminal domain probably participates in D-Ala binding and conformational change of the enzyme; Helicobacter pylori [Wu 2008b]
- the asymmetric unit contains six protomers of AbDDL. Five protomers have a closed conformation in the central domain, while one protomer has an open conformation in the central domain. The central domain with an open conformation does not interact with crystallographic symmetry-related protomers and the conformational change of the central domain is not due to crystal packing. The central domain of AbDDL can have an ensemble of the open and closed conformations before the binding of substrate ATP. Active site structure determination and comparison, closed and open conformations of the central domain, overview; Acinetobacter baumannii [Huynh 2015]
- three-dimensional enzyme structure and structure homology modeling using the Ddl structure mdoel of Streptococcus mutans (SmDdl) as template, PDB ID 3K3P, overview; Streptococcus sanguinis [Azam 2014]
- x * 38000, SDS-PAGE; Enterococcus faecalis [Meziane-Cherif 1994]
- x * 39000, about, recombinant His6-tagged enzyme, SDS-PAGE, x * 32840, sequence calculation; Priestia megaterium [Asker 2014]
- x * 39271, calculation from nucleotide sequence; Salmonella enterica subsp. enterica serovar Typhimurium [Daub 1988]
- x * 39680, sequence calculation, x * 40000, about, recombinant His-tagged enzyme, SDS-PAGE; Mycobacterium tuberculosis [Yang 2018]
- x * 42000, SDS-PAGE; Salmonella enterica subsp. enterica serovar Typhimurium [Daub 1988]
- dimer; Helicobacter pylori [Wu 2008b]
- dimer (enzyme YpDDL consists of three domains, in which four loops, loop 1, loop 2 (the serine loop), loop 3 (the omega-loop) and loop 4, constitute the binding sites for two D-alanine molecules and one ATP molecule. Some of them, especially the serine loop and the omega-loop, show flexible conformations, and the serine loop is mainly responsible for the conformational change in substrate nucleotide phosphates. Two D-alanine-binding sites are located next to each other between the N-terminal domain and the C-terminal domain, and an ATP-binding site exists between the central and the C-terminal domains. Structure-function relationship analysis of the enzyme, overview); Yersinia pestis [Tran 2016]

Molecular weight:
- 38000 Da (x * 38000, SDS-PAGE); Enterococcus faecalis [Meziane-Cherif 1994]
- 39271 Da (x * 39271, calculation from nucleotide sequence); Salmonella enterica subsp. enterica serovar Typhimurium [Daub 1988]
- 42000 Da (x * 42000, SDS-PAGE); Salmonella enterica subsp. enterica serovar Typhimurium [Daub 1988]

pH optimum:
- 7.2 (assay at); Escherichia coli [Skedelj 2012]
- 7.4 (assay at); Escherichia coli, Helicobacter pylori [Wu 2008a]
- 7.5 (assay at); Escherichia coli [Batson 2017]
- 7.8 (assay at); Xanthomonas oryzae, Yersinia pestis, Acinetobacter baumannii [Doan 2014, Tran 2016, Huynh 2015]
- 8; Mycobacterium tuberculosis [Yang 2018]
- 8 (assay at); Escherichia coli [Vehar 2011]
- 9 (above); Helicobacter pylori [Wu 2008b]
- 9 (assay at); Thermus thermophilus [Miki 2017]

pH range:
- pH profile; Helicobacter pylori [Wu 2008b]
- 6-9.2 (higher DDL activity at pH 9.2 than at pH 6.0-7.5); Streptomyces lavendulae [Noda 2004]

Temperature optimum:
- 25 °C (assay at); Escherichia coli, Helicobacter pylori [Wu 2008a, Batson 2017]
- 37 °C; Escherichia coli, Mycobacterium tuberculosis [Lugtenberg 1972, Yang 2018]
- 37 °C (assay at); Xanthomonas oryzae, Escherichia coli, Yersinia pestis [Doan 2014, Vehar 2011, Skedelj 2012, Tran 2016]
- 40 °C (assay at); Thermus thermophilus [Miki 2017]
- 45 °C (assay at); Acinetobacter baumannii [Huynh 2015]
- 50 °C; Helicobacter pylori [Wu 2008b]
- 60 °C; Thermotoga maritima [Sato 2006]

Temperature range:
- 30-70 °C (30°C: about 70% of maximal activity, 70°C: about 50% of maximal activity); Thermotoga maritima [Sato 2006]

Thermal stability:
- 10-90 °C; Thermotoga maritima [Sato 2006]
- 63 °C (5 min, complete inactivation); Salmonella enterica subsp. enterica serovar Typhimurium [Daub 1988]
- 70 °C (stable at); Thermosynechococcus vestitus [Sato 2007]
- 90 °C (15 min, stable up to); Thermotoga maritima [Sato 2006]

Crystal structure:
- apo, ADP-bound, ATP-bound, and AMPPNP-bound enzyme, sitting drop vapor diffusion method, mixing of 0.0025 ml of protein solution with 00.0025 ml of reservoir solution containing 15% w/v PEG 4000, 0.1 M Tris, pH 8.5, and 0.2 M MgCl2 with 0.3 M dimethylethyl-(3-sulfopropyl)-ammonium, 14°C, 24 h, ligand-bound enzyme structures by soaking apoenzyme crystals in each nucleotide-containing reservoir solution, X-ray diffraction structure determination and analysis at 2.0-2.3 A resolution, molecular replacement; Xanthomonas oryzae [Doan 2014]
- co-crystallized with an S,R-methylphosphinate and adenosine triphosphate, at 2.3 A resolution; Escherichia coli [Fan 1994]
- complexed with a D-Ala-D-2-hydroxybutanoate phosphonate, and Y216F mutant ligase complexed with a D-Ala-D-Ala phosphinate, at 2.2A and 1.9A resolution; Escherichia coli [Fan 1997]
- crystal structure of Staphylococcus aureus D-alanine:D-alanine ligase and its cocrystal structures with 3-chloro-2,2-dimethyl-N-4(trifluoromethyl)phenylpropanamide and with ADP at resolutions of 2.0 A, 2.2 A, and 2.6 A, respectively; Staphylococcus aureus [Liu 2006]
- hanging-drop vapor-diffusion method, structure of the enzyme is determined in the absence of substrates (open conformation); Thermus caldophilus [Lee 2006]
- in ternary complex with ADP and D-alanyl-D-alanine, to 1.4 A resolution, and with the ligands ATP and D-alanyl-D-alanine, representing the product-inhibited complex, to 1.5 A resolution; Escherichia coli [Batson 2010]
- molecular docking study on the orientations of substrates. Residue Arg301 has a dual function in a sequential reaction mechanism, i.e. substrate orientation in subsite 2 as well as stabilization of the transition state. With D-lactate a bifurcated H-bond from Arg301 to the R-OH of D-lactate may account for its orientation and nucleophile activation. This orientation is observed when the guanidino side chain of this residue is flexible. D-Ala adopts an orientation that utilizes H-bonding to water 2882 and the D-Ala phosphate in subsite 1. Both of these orientations provide mechanisms of deprotonation and place the nucleophile within 3.2 A of the electrophilic carbonyl of the D-Ala phosphate intermediate for formation of the transition state; Leuconostoc mesenteroides [Neuhaus 2010]
- purified enzyme in apoform, AMP-bound, ADP-bound, adenosine 5'-(beta,gamma-imido)triphosphate-bound, and D-alanyl-D-alanine, and ADP-bound structures, hanging drop vapour diffusion method, mixing of 900 nl of 8 mg/ml protein in 20 mM Tris-HCl, pH 8.0, 20 mM NaCl, and 3 mM 2-mercaptoethanol, with 900 nl of reservoir solution containing 0.2 M sodium acetate, 0.1 M Bis-Tris, pH 7.0, and 29% PEG 8000, and equilibration against 1 ml of reservoir solution, 14°C, 2 days, method optimization, X-ray diffraction structure determination and analysis 1.7-2.5 A resolution, molecular replacement of the apoenzyme structure using a structure as model, PDB entry 3v4z; Yersinia pestis [Tran 2016]
- purified recombinant enzyme, development of several different crystallization conditions for the AbDDL protein, e.g. sitting drop vapor diffusion method, 14°C, by mixing of 0.06 M MgCl2 and CaCl2, 0.1 M imidazole, 2-(N-morpholino)ethanesulfonic acid-HCl, pH 6.5, with 30% of the precipitant EDO-P8K containing 40% v/v ethylene glycol and 20% w/v PEG 8000, or by microbatch method with 0.2 M NaSCN and 20% w/v PEG 3350 as crystallization solution, X-ray diffraciton structure determination and analysis at 2.2 A resolution, molecular replacement wit the DDL crystal structure from Yestis pestis as a template, PDB ID 3v4z; Acinetobacter baumannii [Huynh 2015]
- purified recombinant His-tagged enzyme in complex with ATP and D-alanyl-D-alanine, or with ATD and D-alanyl-D-alanine, or with inhibitor D-cycloserine and ADP, hanging drop method, mixing of 0.002 ml of 12 mg/ml protein in 50 mM HEPES, pH 7.5, 150 mM KCl, 0.5 mM EDTA, 5 mM ATP or 5 mM ADP, and 50 mM D-alanyl-D-alanine, with 0.002 ml of reservoir solution containing 200 mM MgCl2, 25% PEG 3350, 100 mM TrisHCl pH 8.0, 18°C, X-ray diffraction structure determination and analysis at 1.4-1.65 A resolution, active site region of EcDdlB in the different complexes, overview; Escherichia coli [Batson 2017]
- recombinant enzyme, 4-8 mg/ml protien in 20 mM Tris-HCl, pH 8.0, 300 mM NaCl, 2 mM MgCl2, hanging drop vapour diffusion method, 4°C, versus a reservoir solution containing 0.1M HEPES, pH 7.5, 10% PEG 6000, 5% MPD, 4 months, X-ray diffraction structure determination and analysisat 2.4 A resolution, molecular replacement; Helicobacter pylori [Wu 2008b]
- sitting-drop vapour diffusion method. Cube-shaped crystal diffracted to 2.4 A. The crystal belong to space group P3(1)21 or P3(2)21, with unit-cell parameters a = b = 79.50, c = 108.97 A. There is one molecule per asymmetric unit; Streptococcus mutans [Lu 2007]
- structure of unliganded enzyme to 2.3 A resolution, of Ddl with adenylyl imidodiphosphate to 2.6 A resolution, of Ddl with ADP to 2.2 A resolution, of Ddl with ADP and D-Ala to 1.9 A resolution, and of Ddl with ATP and D-Ala-D-Ala to 2.3 A resolution. The central domain rotates as a rigid body towards the active site in a cumulative manner in concert with the local conformational change of three flexible loops depending upon substrate or product binding, resulting in an overall structural change from the open to the closed form through semi-open and semi-closed forms; Thermus thermophilus HB8 [Kitamura 2009]
- t 2.1 A resoluion. Ddl is a dimer and consists of three discrete domains. The ligand binding cavity is at the intersection of all three domains and conjoined by several loop regions. The nucleotide and D-alanine binding pockets are flexible, requiring significant structural rearrangement of the bordering regions for entry and binding of both ATP and D-Ala molecules. D-cycloserine interacts with Ddl in a manner similar to that observed for D-Ala. Each ligand binds to two binding sites that have significant differences in affinity, with the first binding site exhibiting high affinity; Mycobacterium tuberculosis [Bruning 2011]

Cloning:
- ddl is amplified from Streptococcus mutans genomic DNA and cloned into the expression vector pET28a. The protein is expressed in soluble form in Escherichia coli strain BL21 (DE3); Streptococcus mutans [Lu 2007]
- expressed in Escherichia coli ATM697 and ATM718 as a fusion protein MurC-Ddl; Chlamydia trachomatis [McCoy 2005]
- expressed in Escherichia coli BL21; Streptomyces lavendulae [Noda 2004]
- expression in Escherichia coli; Thermotoga maritima, Thermus caldophilus, Escherichia coli, Mycobacterium tuberculosis [Sato 2006, Lee 2006, Batson 2010, Bruning 2011]
- expression in Escherichia coli BL21; Escherichia coli, Thermotoga maritima, Synechocystis sp. PCC 6803, Oceanobacillus iheyensis [Sato 2005]
- expression of N-terminally His-tagged enzyme in Escherichia coli strain BL21(DE3), subcloning in Escherichia coli strain JM109; Escherichia coli [Skedelj 2012]
- expression of N-terminally His-tagged wild-type and mutant enzymes in Escherichia coli strain BL21(DE3); Helicobacter pylori [Wu 2008b]
- gene ddl, recombinant expression; Streptococcus sanguinis [Azam 2014]
- gene ddlA, recombinant expression of His-tagged enzyme in Escherichia coli strain BL21(DE3); Mycobacterium tuberculosis [Yang 2018]
- gene ddlB, recombinant expression of N-terminally His-tagged enzyme in Escherichia coli strain BL21(lambdaDE3)StarpRosetta; Escherichia coli [Batson 2017]
- gene dll, recombinant expression of His-tagged enzyme in Escherichia coli strain BL21(DE3); Yersinia pestis [Tran 2016]
- gene dll, recombinant expression of His6-tagged enzyme in Escherichia coli strain BL21 (DE3) pLysS; Priestia megaterium [Asker 2014]
- gene dll, recombinant expression of His6-tagged enzyme in Escherichia coli strain BL21(DE3) pLysS; Priestia megaterium [Asker 2014]
- gene dll, recombinant expression of N-terminally His6-tagged enzyme in Escherichia coli strain BL21(DE3); Thermus thermophilus [Miki 2017]
- gene dll, the ddlR gene is located just upstream of the D-alanyl-D-alanine ligase gene (ddl) in the Brevibacillus brevis genome and the two genes dll and dllR form an operon. Enzyme DllR acts as a transcription factor, and purified DdlR binds specifically to the DNA region that includes putative -35 and -10 regions of the ddlR promoter, a 6-bp inverted repeat that overlaps the -10 region of the ddlR promoter is important for the binding. Phylogenetic tree based on the amino acid sequences of D-alanyl-D-alanine ligases (Ddls) in the proteomes of Escherichia coli and ddlR-positive bacteria; Brevibacillus brevis [Takenaka 2015]
- overexpression of Ddl in Mycobacterium smegmatis; Mycobacterium tuberculosis, Mycolicibacterium smegmatis [Feng 2003]
- overproduction in Escherichia coli, the vancomycin resistant enzyme has Phe261 instead of Tyr. The Tyr to Phe substitution on the active site omega-loop in the D-Ala-D-Ala ligases is a molecular indicator of both the ability to make D-Ala-D-Lac and intrinsic resistance to the vancomycin class of glycopeptide antibiotics; Leuconostoc mesenteroides [Park 1997]
- placed under the control of the lac and lambdaPl promoter; Escherichia coli [Al-Bar 1992]
- subcloned behind the tac promoter in the plasmid pKK223-3, expression in Escherichia coli JM105; Salmonella enterica subsp. enterica serovar Typhimurium [Daub 1988, Knox 1989]
- Van B ligase is overproduced in Escherichia coli HB101 harboring recombinant plasmid pAT204; Enterococcus faecalis [Meziane-Cherif 1994]

References:
[Linnett 1974] Linnett, P.E.; Tipper, D.J. Cell wall polymers of Bacillus sphaericus: activities of enzymes involved in peptidoglycan precursor synthesis during sporulation (1974), J. Bacteriol., 120, 342-354.
[Daub 1988] Daub, E.; Zawadzke, L.E.; Botstein, D.; Walsh, C.T. Isolation, cloning, and sequencing of the Salmonella typhimurium ddlA gene with purification and characterization of its product, D-alanine:D-alanine ligase (ADP forming) (1988), Biochemistry, 27, 3701-3708.
[Shi 1995] Shi, Y.; Walsh, C.T. Active site mapping of Escherichia coli D-Ala-D-Ala ligase by structure-based mutagenesis (1995), Biochemistry, 34, 2768-2776.
[Lugtenberg 1972] Lugtenberg, E.J.J. Studies on Escherichia coli enzymes involved in the synthesis of uridine diphosphate-N-acetyl-muramyl-pentapeptide (1972), J. Bacteriol., 110, 26-34.
[Knox 1989] Knox, J.R.; Liu, H.; Walsh, C.T.; Zawadzke, L.E. D-Alanine-D-alanine ligase (ADP) from Salmonella typhimurium. Overproduction, purification, crystallization and preliminary X-ray analysis (1989), J. Mol. Biol., 205, 461-463.
[Fan 1997] Fan, C.; Park, I.S.; Walsh, C.T.; Knox, J.R. D-Alanine:D-alanine ligase: phosphonate and phosphinate intermediates with wild type and the Y216F mutant (1997), Biochemistry, 36, 2531-2538.
[Al-Bar 1992] Al-Bar, O.A.M.; O¦Connor, C.D.; Giles, I.G.; Akhtar, M. D-Alanine:D-alanine ligase of Escherichia coli. Expression, purification and inhibitory studies on the cloned enzyme (1992), Biochem. J., 282, 747-752.
[Fan 1994] Fan, C.; Moews, P.C.; Walsh, C.T.; Knox, J.R. Vancomycin resistance: structure of D-alanine:D-alanine ligase at 2.3 A resolution (1994), Science, 266, 439-443.
[Park 1997] Park, I.S.; Walsh, C.T. D-Alanyl-D-lactate and D-alanyl-D-alanine synthesis by D-alanyl-D-alanine ligase from vancomycin-resistant Leuconostoc mesenteroides. Effects of a phenylalanine 261 to tyrosine mutation (1997), J. Biol. Chem., 272, 9210-9214.
[Meziane-Cherif 1994] Meziane-Cherif, D.; Badet-Denisot, M.A.; Evers, S.; Courvalin, P.; Badet, B. Purification and characterization of the VanB ligase associated with type B vancomycin resistance in Enterococcus faecalis V583 (1994), FEBS Lett., 354, 140-142.
[Perichon 2000] Perichon, B.; Casadewall, B.; Reynolds, P.; Courvalin, P. Glycopeptide-resistant Enterococcus faecium BM4416 is a VanD-type strain with an impaired D-alanine:D-alanine ligase (2000), Antimicrob. Agents Chemother., 44, 1346-1348.
[Feng 2003] Feng, Z.; Barletta, R.G. Roles of Mycobacterium smegmatis D-alanine:D-alanine ligase and D-alanine racemase in the mechanisms of action of and resistance to the peptidoglycan inhibitor D-cycloserine (2003), Antimicrob. Agents Chemother., 47, 283-291.
[Healy 1998] Healy, V.L.; Park, I.S.; Walsh, C.T. Active-site mutants of the VanC2 D-alanyl-D-serine ligase, characteristic of one vancomycin-resistant bacterial phenotype, revert towards wild-type D-alanyl-D-alanine ligases (1998), Chem. Biol., 5, 197-207.
[Gholizadeh 2001] Gholizadeh, Y.; Prevost, M.; Van Bambeke, F.; Casadewall, B.; Tulkens, P.M.; Courvalin, P. Sequencing of the ddl gene and modeling of the mutated D-alanine:D-alanine ligase in glycopeptide-dependent strains of Enterococcus faecium (2001), Protein Sci., 10, 836-844.
[Noda 2004] Noda, M.; Kawahara, Y.; Ichikawa, A.; Matoba, Y.; Matsuo, H.; Lee, D.G.; Kumagai, T.; Sugiyama, M. Self-protection mechanism in D-cycloserine-producing Streptomyces lavendulae. Gene cloning, characterization, and kinetics of its alanine racemase and D-alanyl-D-alanine ligase, which are target enzymes of D-cycloserine (2004), J. Biol. Chem., 279, 46143-46152.
[Sato 2005] Sato, M.; Kirimura, K.; Kino, K. D-Amino acid dipeptide production utilizing D-alanine-D-alanine ligases with novel substrate specificity (2005), J. Biosci. Bioeng., 99, 623-628.
[McCoy 2005] McCoy, A.J.; Maurelli, A.T. Characterization of Chlamydia MurC-Ddl, a fusion protein exhibiting D-alanyl-D-alanine ligase activity involved in peptidoglycan synthesis and D-cycloserine sensitivity (2005), Mol. Microbiol., 57, 41-52.
[Lu 2007] Lu, Y.; Sheng, Y.; Li, L.; Tang, D.; Liu, X.; Zhao, X.; Liang, Y.; Su, X. Crystallization and preliminary crystallographic analysis of D-alanine-D-alanine ligase from Streptococcus mutans (2007), Acta Crystallogr. Sect. F, 63, 807-808.
[Sato 2006] Sato, M.; Kirimura, K.; Kino, K. Substrate specificity of thermostable D-alanine-D-alanine ligase from Thermotoga maritima ATCC 43589 (2006), Biosci. Biotechnol. Biochem., 70, 2790-2792.
[Sato 2007] Sato, M.; Masuda, Y.; Kirimura, K.; Kino, K. Thermostable ATP regeneration system using polyphosphate kinase from Thermosynechococcus elongatus BP-1 for D-amino acid dipeptide synthesis (2007), J. Biosci. Bioeng., 103, 179-184.
[Liu 2006] Liu, S.; Chang, J.S.; Herberg, J.T.; Horng, M.M.; Tomich, P.K.; Lin, A.H.; Marotti, K.R. Allosteric inhibition of Staphylococcus aureus D-alanine:D-alanine ligase revealed by crystallographic studies (2006), Proc. Natl. Acad. Sci. USA, 103, 15178-15183.
[Lee 2006] Lee, J.H.; Na, Y.; Song, H.; Kim, D.; Park, B.; Rho, S.; Im, Y.J.; Kim, M.; Kang, G.B.; Lee, D.; Eom, S.H. Crystal structure of the apo form of D-alanine: D-alanine ligase from Thermus caldophilus: A basis for the substrate-induced conformation changes (2006), Proteins Struct. Funct. Bioinform., 64, 1078-1082.
[Wu 2008a] Wu, D.; Kong, Y.; Han, C.; Chen, J.; Hu, L.; Jiang, H.; Shen, X. D-Alanine:D-alanine ligase as a new target for the flavonoids quercetin and apigenin (2008), Int. J. Antimicrob. Agents, 32, 421-426.
[Wu 2008b] Wu, D.; Zhang, L.; Kong, Y.; Du, J.; Chen, S.; Chen, J.; Ding, J.; Jiang, H.; Shen, X. Enzymatic characterization and crystal structure analysis of the D-alanine-D-alanine ligase from Helicobacter pylori (2008), Proteins, 72, 1148-1160.
[Kitamura 2009] Kitamura, Y.; Ebihara, A.; Agari, Y.; Shinkai, A.; Hirotsu, K.; Kuramitsu, S. Structure of D-alanine-D-alanine ligase from Thermus thermophilus HB8: cumulative conformational change and enzyme-ligand interactions (2009), Acta Crystallogr. Sect. D, 65, 1098-1106.
[Batson 2010] Batson, S.; Rea, D.; Fueloep, V.; Roper, D.I. Crystallization and preliminary X-ray analysis of a D-alanyl-D-alanine ligase (EcDdlB) from Escherichia coli (2010), Acta Crystallogr. Sect. F, 66, 405-408.
[Jofre 2009] Jofre, E.; Fischer, S.; Principe, A.; Castro, M.; Ferrari, W.; Lagares, A.; Mori, G. Mutation in a D-alanine-D-alanine ligase of Azospirillum brasilense Cd results in an overproduction of exopolysaccharides and a decreased tolerance to saline stress (2009), FEMS Microbiol. Lett., 290, 236-246.
[Neuhaus 2010] Neuhaus, F.C. Role of Arg301 in substrate orientation and catalysis in subsite 2 of D-alanine:D-alanine (D-lactate) ligase from Leuconostoc mesenteroides: A molecular docking study (2010), J. Mol. Graph. Model., 28, 728-734.
[Park 1996] Park, I.-S.; Lin, C.-H.; Walsh, C.T. Gain of D-alanyl-D-lactate or D-lactyl-D-alanine synthetase activities in three active-site mutants of the Escherichia coli D-alanyl-D-alanine ligase B (1996), Biochemistry, 35, 10464-10471.
[Bruning 2011] Bruning, J.B.; Murillo, A.C.; Chacon, O.; Barletta, R.G.; Sacchettini, J.C. Structure of the Mycobacterium tuberculosis D-alanine:D-alanine ligase, a target of the antituberculosis drug D-cycloserine (2011), Antimicrob. Agents Chemother., 55, 291-301.
[Nakagawa 2011] Nakagawa, T.; Satake, R.; Sato, M.; Kino, K. Structure-based modification of D-alanine-D-alanine ligase from Thermotoga maritima ATCC 43589 for depsipeptide synthesis (2011), Biosci. Biotechnol. Biochem., 75, 700-704.
[Doan 2014] Doan, T.T.; Kim, J.K.; Ngo, H.P.; Tran, H.T.; Cha, S.S.; Min Chung, K.; Huynh, K.H.; Ahn, Y.J.; Kang, L.W. Crystal structures of D-alanine-D-alanine ligase from Xanthomonas oryzae pv. oryzae alone and in complex with nucleotides (2014), Arch. Biochem. Biophys., 545C, 92-99.
[Vehar 2011] Vehar, B.; Hrast, M.; Kovac, A.; Konc, J.; Mariner, K.; Chopra, I.; O'Neill, A.; Janezic, D.; Gobec, S. Ellipticines and 9-acridinylamines as inhibitors of D-alanine:D-alanine ligase (2011), Bioorg. Med. Chem., 19, 5137-5146.
[Neuhaus 2011] Neuhaus, F.C. Role of the omega loop in specificity determination in subsite 2 of the D-alanine:D-alanine (D-lactate) ligase from Leuconostoc mesenteroides: a molecular docking study (2011), J. Mol. Graph. Model., 30, 31-37.
[Skedelj 2012] Skedelj, V.; Arsovska, E.; Tomasic, T.; Kroflic, A.; Hodnik, V.; Hrast, M.; Bester-Rogac, M.; Anderluh, G.; Gobec, S.; Bostock, J.; Chopra, I.; O'Neill, A.J.; Randall, C.; Zega, A. 6-Arylpyrido[2,3-d]pyrimidines as novel ATP-competitive inhibitors of bacterial D-alanine:D-alanine ligase (2012), PLoS ONE, 7, e39922.
[Tran 2016] Tran, H.T.; Hong, M.K.; Ngo, H.P.; Huynh, K.H.; Ahn, Y.J.; Wang, Z.; Kang, L.W. Structure of D-alanine-D-alanine ligase from Yersinia pestis nucleotide phosphate recognition by the serine loop (2016), Acta Crystallogr. Sect. D, 72, 12-21 .
[Takenaka 2015] Takenaka, T.; Ito, T.; Miyahara, I.; Hemmi, H.; Yoshimura, T. A new member of MocR/GabR-type PLP-binding regulator of D-alanyl-D-alanine ligase in Brevibacillus brevis (2015), FEBS J., 282, 4201-4217 .
[Asker 2014] Asker, M.; Shady, H.; Soliman, M.; Gadalla, M.; Abd el-Nasser, S. Cloning and expression of a D-alanine-D-alanine ligase gene from Bacillus megaterium in Escherichia coli (2014), Int. J. Pharm. Sci. Rev. Res., 25, 183-187 .
[Miki 2017] Miki, Y.; Okazaki, S.; Asano, Y. Engineering an ATP-dependent D-Ala D-Ala ligase for synthesizing amino acid amides from amino acids (2017), J. Ind. Microbiol. Biotechnol., 44, 667-675 .
[Huynh 2015] Huynh, K.H.; Hong, M.K.; Lee, C.; Tran, H.T.; Lee, S.H.; Ahn, Y.J.; Cha, S.S.; Kang, L.W. The crystal structure of the D-alanine-D-alanine ligase from Acinetobacter baumannii suggests a flexible conformational change in the central domain before nucleotide binding (2015), J. Microbiol., 53, 776-782 .
[Azam 2014] Azam, S.; Abbasi, S.; Akhtar, A.; Mirza, M. Comparative modeling and molecular docking studies of D-alanine D-alanine ligase a target of antibacterial drugs (2014), Med. Chem. Res., 23, 4108-4137 .
[Yang 2018] Yang, S.; Xu, Y.; Wang, Y.; Ren, F.; Li, S.; Ding, W.; Ma, Y.; Zhang, W. The biological properties and potential interacting proteins of D-alanyl-D-alanine ligase a from Mycobacterium tuberculosis (2018), Molecules, 23, 324-338 .
[Batson 2017] Batson, S.; de Chiara, C.; Majce, V.; Lloyd, A.J.; Gobec, S.; Rea, D.; Fueloep, V.; Thoroughgood, C.W.; Simmons, K.J.; Dowson, C.G.; Fishwick, C.W.G.; de Carvalho, L.P.S.; Roper, D.I. Inhibition of D-Ala D-Ala ligase through a phosphorylated form of the antibiotic D-cycloserine (2017), Nat. Commun., 8, 1939 .